Relations of Homo sapiens CYP2C8 in KEGG, through Pathway Commons
The pairs below are inferred automatically from reactions and complexes. Any citations are for those, not for the pair itself.

CYP2C8 catalyses a step that follows the step catalysed by ACOT4.